enoyl-CoA hydratase
KEGG ortholog K01692
Symbol: paaF, echA
EC: 4.2.1.17

Reactions catalysed
* (S)-3-Hydroxybutanoyl-CoA <=> Crotonoyl-CoA + H2O (R03026)
* 3-Hydroxypropionyl-CoA <=> Propenoyl-CoA + H2O (R03045)
* 3-Hydroxyisovaleryl-CoA <=> 3-Methylcrotonyl-CoA + H2O (R04137)
* (S)-3-Hydroxydodecanoyl-CoA <=> 2-trans-Dodecenoyl-CoA + H2O (R04170)
* (2S,3S)-3-Hydroxy-2-methylbutanoyl-CoA <=> 2-Methylbut-2-enoyl-CoA + H2O (R04204)
* 2-Methylprop-2-enoyl-CoA + H2O <=> (S)-3-Hydroxyisobutyryl-CoA (R04224)
* (S)-3-Hydroxyhexadecanoyl-CoA <=> trans-Hexadec-2-enoyl-CoA + H2O (R04738)
* (S)-3-Hydroxytetradecanoyl-CoA <=> trans-Tetradec-2-enoyl-CoA + H2O (R04740)
* (S)-Hydroxydecanoyl-CoA <=> trans-Dec-2-enoyl-CoA + H2O (R04744)
* (S)-3-Hydroxyoctanoyl-CoA <=> trans-Oct-2-enoyl-CoA + H2O (R04746)
* (S)-Hydroxyhexanoyl-CoA <=> trans-Hex-2-enoyl-CoA + H2O (R04749)
* Crotonoyl-CoA + H2O <=> 3-Hydroxybutanoyl-CoA (R05595)
* cis-2-Methyl-5-isopropylhexa-2,5-dienoyl-CoA + H2O <=> 3-Hydroxy-2,6-dimethyl-5-methylene-heptanoyl-CoA (R06411)
* trans-2-Methyl-5-isopropylhexa-2,5-dienoyl-CoA + H2O <=> 3-Hydroxy-2,6-dimethyl-5-methylene-heptanoyl-CoA (R06412)
* 5-Carboxy-2-pentenoyl-CoA + H2O <=> (3S)-3-Hydroxyadipyl-CoA (R06942)
* (2E)-5-Methylhexa-2,4-dienoyl-CoA + H2O <=> 3-Hydroxy-5-methylhex-4-enoyl-CoA (R08093)

Pathways
* Fatty acid degradation (map00071)
* Valine, leucine and isoleucine degradation (map00280)
* Lysine degradation (map00310)
* Phenylalanine metabolism (map00360)
* Benzoate degradation (map00362)
* Tryptophan metabolism (map00380)
* beta-Alanine metabolism (map00410)
* Aminobenzoate degradation (map00627)
* Propanoate metabolism (map00640)
* Butanoate metabolism (map00650)
* Pinene, camphor and geraniol degradation (map00907)
* Caprolactam degradation (map00930)
* Metabolic pathways (map01100)
* Biosynthesis of secondary metabolites (map01110)
* Microbial metabolism in diverse environments (map01120)
* Fatty acid metabolism (map01212)

Modules
* beta-Oxidation (M00087)
* Phenylacetate degradation, phenylaxetate => acetyl-CoA/succinyl-CoA (M00878)
* Lysine degradation, bacteria, L-lysine => glutarate => succinate/acetyl-CoA (M00957)

Functional classification
* Enzymes > 4. Lyases > 4.2  Carbon-oxygen lyases > 4.2.1  Hydro-lyases > 4.2.1.17  enoyl-CoA hydratase

Genes in model organisms
* Arabidopsis thaliana (thale cress): ECHIA
* Escherichia coli K-12 MG1655: paaF
* Oryza sativa japonica (Japanese rice): 4332628
* Mycobacterium tuberculosis H37Rv: echA8, echA12, echA14, echA17
* Pseudomonas aeruginosa PAO1: PA1629, PA1748, PA1821, PA3426, PA3591

Cross-references
* COG: COG1024
* GO: 0004300

References
* Ferrandez A et al. Catabolism of phenylacetic acid in Escherichia coli. Characterization of a new aerobic hybrid pathway. J Biol Chem 273:25974-86 (1998) PMID:9748275
* Teufel R et al. Bacterial phenylalanine and phenylacetate catabolic pathway revealed. Proc Natl Acad Sci U S A 107:14390-5 (2010) doi:10.1073/pnas.1005399107
